(3E)-nonenoyl-CoA = (2E)-nonenoyl-CoA
Rhea reaction RHEA:46068

Left side:
- (3E)-nonenoyl-CoA [(3E)-nonenoyl-CoA(4−)]: CHEBI:85655; formula C30H46N7O17P3S, charge -4; SMILES CCCCC/C=C/CC(=O)SCCNC(=O)CCNC(=O)[C@H](O)C(C)(C)COP(=O)([O-])OP(=O)([O-])OC[C@H]1O[C@@H](n2cnc3c(N)ncnc32)[C@H](O)[C@@H]1OP(=O)([O-])[O-]
Right side:
- (2E)-nonenoyl-CoA [trans-2-nonenoyl-CoA(4−)]: CHEBI:76292; formula C30H46N7O17P3S, charge -4; SMILES CCCCCC/C=C/C(=O)SCCNC(=O)CCNC(=O)[C@H](O)C(C)(C)COP(=O)([O-])OP(=O)([O-])OC[C@H]1O[C@@H](n2cnc3c(N)ncnc32)[C@H](O)[C@@H]1OP(=O)([O-])[O-]
Reaction SMILES (left to right): CCCCC/C=C/CC(=O)SCCNC(=O)CCNC(=O)[C@H](O)C(C)(C)COP(=O)([O-])OP(=O)([O-])OC[C@H]1O[C@@H](N2C=NC3=C2N=CN=C3N)[C@H](O)[C@@H]1OP(=O)([O-])[O-]>>CCCCCC/C=C/C(=O)SCCNC(=O)CCNC(=O)[C@H](O)C(C)(C)COP(=O)([O-])OP(=O)([O-])OC[C@H]1O[C@@H](N2C=NC3=C2N=CN=C3N)[C@H](O)[C@@H]1OP(=O)([O-])[O-]
Status: approved, chemically balanced.
Gene Ontology function: GO:0004165 delta(3)-delta(2)-enoyl-CoA isomerase activity
Specific form of: a (3E)-enoyl-CoA = a 4-saturated (2E)-enoyl-CoA (RHEA:45228)

Enzymes curated in Swiss-Prot (4 proteins, 3 organisms):
- Mus musculus (Mouse): Eci3, Enoyl-CoA delta isomerase 3, peroxisomal (Q78JN3; physiological direction left-to-right; experimental; PMID:24344334); Eci2, Enoyl-CoA delta isomerase 2 (Q9WUR2; physiological direction left-to-right; experimental; PMID:24344334)
- Homo sapiens (Human): ECI2, Enoyl-CoA delta isomerase 2 (O75521; physiological direction left-to-right; by similarity)
- Rattus norvegicus (Rat): Eci2, Enoyl-CoA delta isomerase 2 (Q5XIC0; physiological direction left-to-right; by similarity)

Literature: PMID:24344334
